Phosphoinositide-3 kinase (PI3K) is a heterodimer consisting of p85 and p110 subunits
Development of Phosphoinositide-3 Kinase Pathway Inhibitors for Advanced Cancer. James M. Cleary, et al. Curr Oncol Rep. ;12(2):10.1007/s11912-010-0091-6. PMC3883721, Fig. 1

Phosphoinositide-3 kinase (PI3K) is a heterodimer consisting of p85 and p110 subunits. PI3K becomes activated when phosphorylated receptor tyrosine kinases (RTK), or adapter proteins (P), bind to p85. K-RAS is also able to activate PI3K. Once PI3K is activated, the p110 catalytic subunit converts phosphatidylinositol-4,5-bisphosphate (PIP2) to phosphatidylinositol-3,4,5-trisphosphate (PIP3). Akt binds to PIP3 in the plasma membrane and becomes activated. Akt is then able to activate mammalian target of rapamycin (mTOR) by blocking the ability of TSC2 to inhibit mTOR

Possible Homo sapiens genes, matched automatically to the figure's text: TSC1, MTOR, TSC2
